MNXR193270: 3-oxoacyl-[acyl-carrier-protein] reductase

Reaction: a (3R,8S)-3-hydroxy-8-methyldecanoyl-[acp] (MNXM1133875) + NADP(+) (MNXM5) = an (8S)-8-methyl-3-oxodecanoyl-[acp] (MNXM1133928) + H(+) (MNXM1) + NADPH (MNXM738702)
Mass and charge balanced.
Compounds:
- a (3R,8S)-3-hydroxy-8-methyldecanoyl-[acp] (MNXM1133875; metacycM:3-Hydroxy-8-Methyldecanoyl-ACPs), C25H45N3O10PS*2, charge -1, SMILES [*]N[C@@H](COP(=O)([O-])OCC(C)(C)[C@@H](O)C(=O)NCCC(=O)NCCSC(=O)C[C@H](O)CCCC[C@@H](C)CC)C([*])=O
- NADP(+) (MNXM5; chebi:58349), C21H25N7O17P3, charge -3, SMILES NC(=O)C1=CC=C[N+]([C@@H]2O[C@H](COP(=O)([O-])OP(=O)([O-])OC[C@H]3O[C@@H](N4C=NC5=C4N=CN=C5N)[C@H](OP(=O)([O-])[O-])[C@@H]3O)[C@@H](O)[C@H]2O)=C1
- an (8S)-8-methyl-3-oxodecanoyl-[acp] (MNXM1133928; metacycM:8-Methyl-3-Oxo-Decanoyl-ACPs), C25H43N3O10PS*2, charge -1, SMILES [*]N[C@@H](COP(=O)([O-])OCC(C)(C)[C@@H](O)C(=O)NCCC(=O)NCCSC(=O)CC(=O)CCCC[C@@H](C)CC)C([*])=O
- H(+) (MNXM1; mnx:PROTON), H, charge 1, SMILES [H+]
- NADPH (MNXM738702; chebi:57783), C21H26N7O17P3, charge -4, SMILES NC(=O)C1=CN([C@@H]2O[C@H](COP(=O)([O-])OP(=O)([O-])OC[C@H]3O[C@@H](N4C=NC5=C4N=CN=C5N)[C@H](OP(=O)([O-])[O-])[C@@H]3O)[C@@H](O)[C@H]2O)C=CC1
EC numbers: 1.1.1.100 (3-oxoacyl-[acyl-carrier-protein] reductase)

The same reaction in each source database:
- MetaCyc RXN-21622: a (3R,8S)-3-hydroxy-8-methyldecanoyl-[acp] + NADP+ <= an (8S)-8-methyl-3-oxodecanoyl-[acp] + NADPH + H+
